EC 5.4.99.27: tRNA pseudouridine13 synthase (BRENDA)
Reaction: tRNA uridine13 = tRNA pseudouridine13
Class: Isomerases > Intramolecular transferases > Transferring other groups
Synonyms: Pab aPus7, Pus7 protein, Pus7p, RNA:pseudouridine-synthase Pus7p, RNA:PSI-synthase Pus7p, Sso aPus7, tRNA PSI13 synthase, TruD, YgbO

Protein in Escherichia coli: truD (Q57261) [Ericsson 2004a, Kaya 2004, Ericsson 2004b, Hoang 2004, Chan 2009, Kaya 2003]
Reaction and mechanism in Escherichia coli: tRNA uridine13 = tRNA pseudouridine13 (a strictly conserved glutamate near the active site in TruD is likely to act as a general base for the proton abstraction at C5 of the uridine base) [Chan 2009]
Substrates and products in Escherichia coli: tRNA uridine13 -> tRNA pseudouridine13 [Chan 2009, Kaya 2003]
KM in Escherichia coli: 0.00038 mM for tRNA uridine13 [Chan 2009]
kcat in Escherichia coli: 0.00097 s-1 for tRNA uridine13 [Chan 2009]
kcat/KM in Escherichia coli: 0.255 mM-1 s-1 for tRNA uridine13 [Chan 2009]
Function in Escherichia coli: evolution (TruD folds into a V-shaped molecule with a catalytic domain that is structurally very similar to the catalytic modules of the other known pseudouridine synthases despite its lack of sequence homology and likely arose by divergent evolution) [Kaya 2004]; malfunction (deletion of the ygbO gene causes the loss of tRNAGlu pseudouridine13 and plasmid-borne restoration of the structural gene restores pseudouridine13. Growth competition does not show any effect of the deletion) [Kaya 2003]
Variants in Escherichia coli: E31D (27% of wild-type activity) [Chan 2009]; E31Q (no activity) [Chan 2009]; E31Q/F131Y (no activity) [Chan 2009]; F131Y (68% of wild-type activity) [Chan 2009]; K79L (no activity) [Chan 2009]; K79L (5% of wild-type activity) [Chan 2009]; K79L/F131Y (no activity) [Chan 2009]; K79L/N129K/F131Y (no activity) [Chan 2009]; K79R (10% of wild-type activity) [Chan 2009]; N129K (no activity) [Chan 2009]; Q87E (29% of wild-type activity) [Chan 2009]
Subunits in Escherichia coli: x * 39100, calculated from sequence, SDS-PAGE [Kaya 2003]
Molecular weight in Escherichia coli: 39100 Da (x * 39100, calculated from sequence, SDS-PAGE) [Kaya 2003]
Crystal structure in Escherichia coli: sitting-drop vapour-diffusion method, crystals diffract to a minimum Bragg spacing of 2.4 A and belong to space group P212121, with unit-cell parameters a = 63.4, b = 108.6, c = 111.7 A [Ericsson 2004a]; crystals of TruD are grown at room temperature by the hanging drop vapor diffusion method. TruD folds into a V-shaped molecule with a catalytic domain that is structurally very similar to the catalytic modules of the other known pseudouridine synthases despite its lack of sequence homology and likely arose by divergent evolution [Kaya 2004]; crystal structure of Escherichia coli TruD at 2.0 A resolution. The structure reveals an overall V-shaped molecule with an RNA binding cleft formed between two domains: a catalytic domain and an insertion domain [Ericsson 2004b]; hanging drop vapor diffusion method, 2.2 A resolution structure. TruD reveals a U-shaped molecule with a catalytic domain that superimposes closely on that of other pseudouridine synthases [Hoang 2004]
Names used in Escherichia coli: TruD [Ericsson 2004a, Kaya 2004, Ericsson 2004b, Hoang 2004, Chan 2009, Kaya 2003]; tRNA PSI13 synthase [Kaya 2003]; YgbO [Kaya 2003]

Protein in Saccharomyces cerevisiae: PUS7 (Q08647) [Urban 2009, Behm-Ansmant 2003, Schwartz 2014]; studied in [Wu 2011]
Natural substrates and products in Saccharomyces cerevisiae: for tRNA and Pus7, many known sites and their associated modifiers are identified, including Pus7-dependent sites at position 13 of glutamate tRNA. Pseudouridylation in ncRNAs at sites of inter or intra-molecular interactions [Schwartz 2014]; tRNA uridine13 -> tRNA pseudouridine13 [Schwartz 2014]
Substrates and products in Saccharomyces cerevisiae: tRNA uridine13 -> tRNA pseudouridine13 (the multisite-specific enzyme Pus7p is able to modify uridine13 in several yeast tRNAs, uridine35 in the pre-tRNATyr, uridine35 in U2 small nuclear RNA, and uridine50 in 5S rRNA. Using site-directed mutagenesis, a set of RNA variants derived from the yeast tRNAAsp(GUC), pretRNA Tyr(G(pseudouridine)A), and U2 small nuclear RNA is designed and the ability to be modified by Pus7p in vitro is tested. Pseudouridine13 formation in tRNAAsp(GUC). Does not depend on correct tRNA three-dimensional structure but is increased by the presence of RNA helices) [Urban 2009]; tRNA uridine13 -> tRNA pseudouridine13 (Pus7p is a multisite-multisubstrate RNA:PSI-synthase. Recombinant Pus7p has tRNAAsp:pseudouridine13- and pre-RNATyr:pseudouridine35-synthase activities) [Behm-Ansmant 2003]; tRNA uridine13 -> tRNA pseudouridine13 (Pus7p is required for inducible pseudouridylation at position 35 and 56 during nutrient deprivation or heat shock) [Wu 2011]
Metals and ions in Saccharomyces cerevisiae: Mg2+ [Wu 2011]
Function in Saccharomyces cerevisiae: malfunction (disruption of the PUS7 gene abolishes pseudouridine13 formation in tRNAs in vivo. Absence of pseudouridine13 formation in tRNAAsp and tRNAGlu extracted from the DELTAPUS7 strain) [Behm-Ansmant 2003]; malfunction (using a Pus7p mutant strain it is shown that Pus7p is responsible for inducible U2 pseudouridylation at position 56) [Wu 2011]; metabolism (Pus7p that catalyses U2 pseudouridylation at position 35, also catalyses pseudouridylation at position 56 during nutrient deprivation or heat shock) [Wu 2011]; transcriptome-wide quantitative mapping of Psi, method development using Psi-seq, relying on the unique stability of N3-[N-cyclohexyl-N'-beta-(4-methylmorpholinium)ethylcarbodiimide-Psi] (N3-CMC-Psi) to alkaline hydrolysis, and the ability of N3-CMC-Psi to terminate reverse transcription. For rRNA, 24/24 Cbf5-dependent sites are known targets of pseudouridylation, 8/9 associations between snoRNAs and rRNA sites are known, as is the identified Pus5-mediated Psi site in mitochondrial 21S rRNA. One snR3-dependent site at position 2140 on 25S rRNA is not specificated, detailed overview. Cbf5-dependent-Psi sites in mRNAs and snoRNAs are likely snoRNA-guided [Schwartz 2014]; physiological function (the most abundant RNA modification is pseudouridine (Psi), Psi is ubiquitous in diverse RNAs, and dynamic in mRNA. Pseudouridylation profiles and mechanisms. Pus7-dependent induction of pseudouridylation during heat shock) [Schwartz 2014]
pH optimum in Saccharomyces cerevisiae: 8 (assay at) [Urban 2009, Behm-Ansmant 2003]; 7.5 (assay at) [Wu 2011]
Temperature optimum in Saccharomyces cerevisiae: 37 °C (assay at) [Wu 2011]
Cloning in Saccharomyces cerevisiae: transcriptome-wide quantitative mapping of Psi [Schwartz 2014]
Names used in Saccharomyces cerevisiae: Pus7p [Urban 2009, Wu 2011]; RNA:pseudouridine-synthase Pus7p [Urban 2009, Behm-Ansmant 2003]; RNA:PSI-synthase Pus7p [Urban 2009, Behm-Ansmant 2003]; Pus7 protein [Behm-Ansmant 2003]; PUS7 [Schwartz 2014]

Protein in Pyrococcus abyssi: studied in [Muller 2009]
Natural substrates and products in Pyrococcus abyssi: Pyrococcus abyssi tRNATyr(GUA) uridine35 -> Pyrococcus abyssi tRNATyr(GUA) pseudouridine35 (residue 35 reinforces the stability of the anticodon stemloop by interaction with residue U33 (13). This structural stabilization may increase the aminoacylation efficiency of tRNATyr(GUA) by its cognate aminoacyl-tRNA synthetase) [Muller 2009]
Substrates and products in Pyrococcus abyssi: Pyrococcus abyssi tRNAAsp(GUA) uridine13 -> Pyrococcus abyssi tRNAAsp(GUA) pseudouridine13 [Muller 2009]; Pyrococcus abyssi tRNATyr(GUA) uridine13 -> Pyrococcus abyssi tRNATyr(GUA) pseudouridine13 (the enzyme modifies tRNAs at position 13 and at other positions as well as intron-less and intron-containing tRNAsTyr(GUA) at position 35) [Muller 2009]; Pyrococcus abyssi tRNATyr(GUA) uridine35 -> Pyrococcus abyssi tRNATyr(GUA) pseudouridine35 (the enzyme modifies tRNAs at position 13 and at other positions as well as intron-less and intron-containing tRNAsTyr(GUA) at position 35) [Muller 2009]
Variants in Pyrococcus abyssi: K19I (mutation decreases the activity at position 13 in the Pyrococcus abyssi tRNAAsp at 55°C. At 80°C the mutation has almost no negative effect on its activity towards the Pyrococcus abyssi tRNATyr(GUA)) [Muller 2009]; K19I/R78A/H79N (mutation completely abolishes the activity at position 13 in the Pyrococcus abyssi tRNAAsp at 55°C. At 80°C the mutation nearly abolishes activity towards the Pyrococcus abyssi tRNATyr(GUA)) [Muller 2009]; R78A/H79N (mutation decreases the activity at position 13 in the Pyrococcus abyssi tRNAAsp at 55°C. At 80°C the mutation has almost no negative effect on its activity towards the Pyrococcus abyssitRNATyr(GUA)) [Muller 2009]
Cloning in Pyrococcus abyssi: wild-type and mutant enzymes are produced in Escherichia coli as His6-tagged protein fusions [Muller 2009]
Purification in Pyrococcus abyssi: wild-type and mutant enzymes produced in Escherichia coli as His6-tagged protein fusions [Muller 2009]
Names used in Pyrococcus abyssi: Pab aPus7 [Muller 2009]

Protein in Homo sapiens: PUS7 (Q96PZ0) [Guzzi 2018]
Substrates and products in Homo sapiens: tRNA uridine13 -> tRNA pseudouridine13 [Guzzi 2018]
Function in Homo sapiens: malfunction (PUS7 inactivation in embryonic stem cells impairs tRNA-derived small fragments (tRFs)-mediated translation regulation, leading to increased protein biosynthesis and defective germ layer specification. Dysregulation of this posttranscriptional regulatory circuitry impairs hematopoietic stem cell commitment and is common to aggressive subtypes of human myelodysplastic syndromes, overview. PUS7 loss impacts early embryogenesis and mesoderm specification) [Guzzi 2018]; physiological function (pseudouridylation (Psi) is the most abundant and widespread type of RNA epigenetic modification in living organisms. Psi-driven posttranscriptional program steers translation control to impact stem cell commitment during early embryogenes. Mechanistically, the Psi writer PUS7 modifies and activates a network of tRNA-derived small fragments (tRFs) targeting the translation initiation complex. Critical function of Psi in directing translation control in stem cells with important implications for development and disease. PUS7 Psi synthase activity impacts stem cell size and protein biosynthesis. PUS7 binds specific tRNA isoacceptors in human stem cells, hESCs. PUS7-mediated Psi directs tRNA-derived small RNAs to inhibit translation. Psi is critically required for 5'tRF-dependent translational repression in vivo. Pseudouridylated mTOG targets the translation initiation complex. PUS7-mediated Psi critically governs hematopoietic stem cell function) [Guzzi 2018]
Source tissue in Homo sapiens: embryonic stem cell [Guzzi 2018]; hematopoietic stem cell [Guzzi 2018]
Variants in Homo sapiens: generation of PUS7-knockout human stem cells, hESCs, using CRISPR/Cas9 technique. There are no differences in cell proliferation, viability, and expression of multiple pluripotency, and germ layer specific markers between wild-type and PUS7-KO cells maintained in culture over long periods of time without loss of self-renewal, but a significant increase in PUS7-KO cell size compared to controls is observed. Knockout of PUS7 in HEK-293T cells [Guzzi 2018]
Names used in Homo sapiens: PSI [Guzzi 2018]; PUS7 [Guzzi 2018]

Protein in Saccharolobus solfataricus: studied in [Muller 2009]
Substrates and products in Saccharolobus solfataricus: Pyrococcus abyssi tRNATyr(GUA) uridine13 -> Pyrococcus abyssi tRNATyr(GUA) pseudouridine13 (some activity at high temperature on tRNAs that contain a U residue at position 13. No activity of is detected at position 35 in the Sulfolobus solfataricus pre-tRNATyr(GUA), even at 80°C) [Muller 2009]
Variants in Saccharolobus solfataricus: A78R/N79H (mutation has no positive effect on activity at 80°C on Pyrococcus abyssi tRNAAsp(GUA)) [Muller 2009]; I27K (mutation increases activity at 80°C on Pyrococcus abyssi tRNAAsp(GUA) 1.6fold) [Muller 2009]; N79H (mutation has no positive effect on activity at 80°C on Pyrococcus abyssi tRNAAsp(GUA)) [Muller 2009]
Cloning in Saccharolobus solfataricus: wild-type and mutant enzymes are produced in Escherichia coli as His6-tagged protein fusions [Muller 2009]
Purification in Saccharolobus solfataricus: wild-type and mutant enzymes produced in Escherichia coli as His6-tagged protein fusions [Muller 2009]
Names used in Saccharolobus solfataricus: Sso aPus7 [Muller 2009]

References:
[Ericsson 2004a] Ericsson, U.B.; Andersson, M.E.; Engvall, B.; Nordlund, P.; Hallberg, B.M. Expression, purification, crystallization and preliminary diffraction studies of the tRNA pseudouridine synthase TruD from Escherichia coli (2004), Acta Crystallogr. Sect. D, 60, 775-776.
[Kaya 2004] Kaya, Y.; Del Campo, M.; Ofengand, J.; Malhotra, A. Crystal structure of TruD, a novel pseudouridine synthase with a new protein fold (2004), J. Biol. Chem., 279, 18107-18110.
[Ericsson 2004b] Ericsson, U.B.; Nordlund, P.; Hallberg, B.M. X-ray structure of tRNA pseudouridine synthase TruD reveals an inserted domain with a novel fold (2004), FEBS Lett., 565, 59-64.
[Hoang 2004] Hoang, C.; Ferre-D'Amare, A.R. Crystal structure of the highly divergent pseudouridine synthase TruD reveals a circular permutation of a conserved fold (2004), RNA, 10, 1026-1033.
[Muller 2009] Muller, S.; Urban, A.; Hecker, A.; Leclerc, F.; Branlant, C.; Motorin, Y. Deficiency of the tRNATyr:Psi35-synthase aPus7 in Archaea of the Sulfolobales order might be rescued by the H/ACA sRNA-guided machinery (2009), Nucleic Acids Res., 37, 1308-1322.
[Chan 2009] Chan, C.M.; Huang, R.H. Enzymatic characterization and mutational studies of TruD--the fifth family of pseudouridine synthases (2009), Arch. Biochem. Biophys., 489, 15-19.
[Urban 2009] Urban, A.; Behm-Ansmant, I.; Branlant, C.; Motorlin, Y. RNA sequence and two-dimensional structure features required for efficient substrate modification by the Saccharomyces cerevisiae RNA:PSI-synthase Pus7p (2009), J. Biol. Chem., 284, 5845-5858.
[Behm-Ansmant 2003] Behm-Ansmant, I.; Urban, A.; Ma, X.; Yu, Y.T.; Motorin, Y.; Branlant, C. The Saccharomyces cerevisiae U2 snRNA:pseudouridine-synthase Pus7p is a novel multisite-multisubstrate RNA:PSI-synthase also acting on tRNAs (2003), RNA, 9, 1371-1382.
[Kaya 2003] Kaya, Y.; Ofengand, J. A novel unanticipated type of pseudouridine synthase with homologs in bacteria, archaea, and eukarya (2003), RNA, 9, 711-721.
[Wu 2011] Wu, G.; Xiao, M.; Yang, C.; Yu, Y. U2 snRNA is inducibly pseudouridylated at novel sites by Pus7p and snR81 RNP (2011), EMBO J., 30, 79-89.
[Schwartz 2014] Schwartz, S.; Bernstein, D.A.; Mumbach, M.R.; Jovanovic, M.; Herbst, R.H.; Leon-Ricardo, B.X.; Engreitz, J.M.; Guttman, M.; Satija, R.; Lander, E.S.; Fink, G.; Regev, A. Transcriptome-wide mapping reveals widespread dynamic-regulated pseudouridylation of ncRNA and mRNA (2014), Cell, 159, 148-162 .
[Guzzi 2018] Guzzi, N.; Ciesla, M.; Ngoc, P.C.T.; Lang, S.; Arora, S.; Dimitriou, M.; Pimkova, K.; Sommarin, M.N.E.; Munita, R.; Lubas, M.; Lim, Y.; Okuyama, K.; Soneji, S.; Karlsson, G.; Hansson, J.; Joensson, G.; Lund, A.H.; Sigvardsson, M.; Hellstroem-Lindberg, E.; Hsieh, A.C.; Bellodi, C. Pseudouridylation of tRNA-derived fragments steers translational control in stem cells (2018), Cell, 173, 1204-1216 .